Pathway figure: Mitochondrial quality control mechanisms as molecular targets in cardiac ageing
Paper: Mitochondrial quality control mechanisms as molecular targets in cardiac ageing. Anna Picca, et al. Nat Rev Cardiol. 2018 Sep;15(9):543-554. PMC6283278, Fig. 1 |
Candidate Homo sapiens genes, from OCR of the figure and alias matching: PINK1, DNM1L, NFE2L2, NRF1, TFAM, MFN1, OPA1, MFN2, FIS1

Caption: Mitochondrial homeostasis is ensured through the coordination of mitochondrial biogenesis, dynamics, and autophagy. After appropriate stimuli (such as exercise stimulus), the upregulation of proliferator-activated receptor- γ co-activator 1α (PGC1α) and other transcription factors (TFs) activates the transcription of nuclear genes encoding mitochondrial proteins such as mitochondrial transcription factor A (TFAM). TFAM is then imported into mitochondria by the protein import machinery and reaches its final destination on mitochondrial DNA (mtDNA). Here, TFAM upregulates the expression of genes encoding electron transport chain subunits, resulting in increased oxygen consumption, ATP synthesis, and mitochondrial content. Changes in mitochondrial morphology are under the control of fusion (mitofusin 1 (MFN1), MFN2, and mitochondrial dynamin-like 120 kDa protein (OPA1)) and fission (dynamin 1-like protein (DNM1L) and mitochondrial fission 1 protein (FIS1)) proteins. These factors regulate mitochondrial turnover by facilitating the dilution and clearance of damaged organelles. Mitochondrial components are eventually recycled through a specialized autophagic pathway, known as mitophagy. LC3,microtubule-associated proteins 1A/1B light chain 3; NRF1, nuclear respiratory factor 1; NRF2, nuclear factor erythroid 2-related factor 2; p62, sequestosome 1; parkin, E3 ubiquitin-protein ligase parkin; PINK1, serine/threonine-protein kinase PINK1; ROS, reactive oxygen species.
